# PdxW regulon

Organism: Vibrio parahaemolyticus RIMD 2210633
Source: RegPrecise 3
Regulator type: Transcription factor
Size: 1 genes in 1 operons
Method: comparative genomics reconstruction; positions are relative to the first gene's start codon

Regulated operons:
Operon pdxO
  Site: AATTGGATCCAT-(11)-AAGTGGCTCTCT-(2)-AAGCTACCAGTT at -84 (score 15.4)
  pdxO (VPA1238): Pyridoxamine 5'-phosphate oxidase-related, FMN-binding

Biological process: Pyridoxine/pyridoxal homeostasis
Effector: Pyridoxal-5-phosphate
Regulator family: GntR/MocR
Regulator locus tag: VPA1237
Regulog: PdxW - Vibrionales
